Variant: IFNGR2 mutation
KEGG variant 3460v1, Homo sapiens
Type: Loss of function
Gene: IFNGR2  interferon gamma receptor 2

Variations
mutations; OmimVar: 147569

Networks
JAK-STAT signaling (nt06518)

Diseases
IFN-gamma/IL-12 axis (H00089)

References
Dorman SE and Holland SM. Mutation in the signal-transducing chain of the interferon-gamma receptor and susceptibility to mycobacterial infection. J Clin Invest 101:2364-9 (1998) PMID:9616207
